Lipopolysaccharide core biosynthesis protein rfaG (rfaG, PA5010); also called Glucosyltransferase I

Organism: Pseudomonas aeruginosa PAO1
General function: Involved in biosynthetic process
Specific function: Involved in the addition of the first glucose residue to the lipopolysaccharide core

Pathways:
Lipopolysaccharide biosynthesis (PW000831)

Reactions:
inner core oligosaccharide lipid A (E coli) + UDP-Glucose => glucosyl-inner core oligosaccharide lipid A + Hydrogen ion + Uridine 5'-diphosphate

Metabolites:
(heptosyl)2-Kdo2-lipid A; glucosyl-(heptosyl)2-Kdo2-lipid A; Glucosyl-heptosyl2-KDO2-lipid A; Heptosyl2-KDO2-lipid A; Hydrogen ion; UDP-Glucose; Uridine 5'-diphosphate

Gene Ontology:
Process: biosynthetic process; metabolic process